Phosphatidylinositol 3-Kinase Plays a Vital Role in Regulation of Rice Seed Vigor via Altering NADPH Oxidase Activity
Phosphatidylinositol 3-Kinase Plays a Vital Role in Regulation of Rice Seed Vigor via Altering NADPH Oxidase Activity. Jian Liu, et al. PLoS One. 2012;7(3):e33817. PMC3309022, Figure 8

Imbibition activates the phosphoinositide signaling pathway through inducing of the PI3K activity, which plays a central role in the activation of NADPH oxidase and generation of ROS that act in the germination of rice seed.
